MNXR112182: S-(4-methylthiobutylthiohydroximoyl)-L-cysteine 4-methylthiobutylthiohydroximate-lyase (deaminating; pyruvate-forming)

Reaction: pyruvate + 4-Methylthiobutylthiohydroximate + NH4(+) = S-(4-Methylthiobutylthiohydroximoyl)-L-cysteine + H2O
Mass and charge balanced.
Compounds:
- pyruvate (MNXM23; chebi:15361), C3H3O3, charge -1, SMILES CC(=O)C(=O)[O-]
- 4-Methylthiobutylthiohydroximate (MNXM5004; chebi:80984), C5H11NOS2, charge 0, SMILES CSCCC/C(S)=N/O
- NH4(+) (MNXM729302; chebi:28938), H4N, charge 1, SMILES [H][N+]([H])([H])[H]
- S-(4-Methylthiobutylthiohydroximoyl)-L-cysteine (MNXM5923; chebi:80983), C8H16N2O3S2, charge 0, SMILES CSCCC/C(=N/O)SC[C@H](N)C(=O)O
- H2O (WATER; mnx:WATER), H2O, charge 0, SMILES [H]O[H]
EC numbers: 4.4.1.-; 4.4.1.13 (cysteine-S-conjugate beta-lyase)

The same reaction in each source database:
- KEGG R08667 (S-(4-methylthiobutylthiohydroximoyl)-L-cysteine 4-methylthiobutylthiohydroximate-lyase (deaminating; pyruvate-forming)): S-(4-Methylthiobutylthiohydroximoyl)-L-cysteine + H2O <=> 4-Methylthiobutylthiohydroximate + Pyruvate + Ammonia
- MetaCyc RXN-8052: (Z)-1-(L-cystein-S-yl)-N-hydroxy-omega-(methylsulfanyl)butan-1-imine + H2O => (Z)-omega-(methylsulfanyl)butyl-thiohydroximate + pyruvate + ammonium
- ModelSEED rxn14339 (S-(4-methylthiobutylthiohydroximoyl)-L-cysteine 4-methylthiobutylthiohydroximate-lyase (deaminating; pyruvate-forming); R08667; S-(4-methylthiobutylthiohydroximoyl)-L-cysteine 4-methylthiobutylthiohydroximate-lyase (deaminating; S-(4-methylthiobutylthiohydroximoyl)-L-cysteine4-methylthiobutylthiohydroximate-lyase (deaminating; pyruvate-forming)): H2O + S-(4-Methylthiobutylthiohydroximoyl)-L-cysteine = NH3 + Pyruvate + H+ + 4-Methylthiobutylthiohydroximate
- ModelSEED rxn24582 (RXN-8052.c): H2O + S-(4-methylthiobutylhydroximoyl)-L-cysteine = NH3 + Pyruvate + H+ + 4-Methylthiobutylthiohydroximate
- ModelSEED rxn44499: H2O + S-(4-methylthiobutylhydroximoyl)-L-cysteine = Pyruvate + H+ + 4-Methylthiobutylthiohydroximate + NH4+
